*Fructose and mannose metabolism in Leishmania major strain Friedlin
Subsystem of OptFlux repository model iAC560, a genome-scale metabolic model of Leishmania major strain Friedlin. It holds 7 reactions and 9 genes.

1. mannose-1-phosphate guanylyltransferase (MAN1PT1), EC 2.7.7.13
   GTP + H + D Mannose 1 phosphate → GDP D mannose + Diphosphate  (cytosol)
   Genes: LmjF23.0110

2. phosphomannomutase (PMANM), EC 5.4.2.8
   D Mannose 1 phosphate ⇌ D Mannose 6 phosphate  (cytosol)
   Genes: LmjF36.1960

3. mannose-6-phosphate isomerase (MAN6PI), EC 5.3.1.8
   D Mannose 6 phosphate ⇌ D Fructose 6 phosphate  (cytosol)
   Genes: LmjF32.1580

4. 6-phosphofructo-2-kinase (PFK26), EC 2.7.1.105
   ATP + D Fructose 6 phosphate → ADP + D Fructose 2 6 bisphosphate + H  (cytosol)
   Genes: LmjF26.0310 or LmjF03.0800

5. Fructose-2,6-bisphosphate 2-phosphatase (FBP26), EC 3.1.3.46
   D Fructose 2 6 bisphosphate + H2O → D Fructose 6 phosphate + Phosphate  (cytosol)
   Genes: LmjF07.0760 or LmjF36.0150

6. phosphomannomutase (PMANMg), EC 5.4.2.8
   D Mannose 1 phosphate ⇌ D Mannose 6 phosphate  (glycosome)
   Genes: LmjF34.3780

7. D-sorbitol dehydrogenase (SBTD_D), EC 1.1.1.14
   NAD+ + D Sorbitol → D Fructose + H + Nicotinamide adenine dinucleotide reduced  (cytosol)
   Genes: LmjF33.0520